MAPK1 (ERK2) activation

Organism: Homo sapiens
Source: Reactome R-HSA-112411; GO: ERK1 and ERK2 cascade (GO:0070371)

Part of: RAF-independent MAPK1/3 activation

Mitogen-activated protein kinase kinase MAP2K2 (also known as MEK2) is a dual threonine and tyrosine recognition kinase that phosphorylates and activates MAPK1 (ERK2) (Ohren et al. 2004; Roskoski 2012).
PMID: 22569528, 22177953, 8131746, 15543157

Steps in order:

1. MAP2K2 binds MAPK1
In the cytoplasm phosphorylated MAP2K2 (MEK2) may encounter monomeric, inactive MAPK1 (ERK2). IL-6-type receptor activation leads to induction of the MAPK cascade. Experiments using gp130 identified that the gp130 SHP2 (SH2-domain-containing tyrosine phosphatase)-binding site Tyr-759 (Stahl et al. 1995) is required for this activation. Mutation of gp130 Tyr-759 impairs IL-6 induced activation of the MAPK cascade (Kim et al. 1998). While there is a consensus that SHP2 is involved in IL-6-induced activation of the MAPK pathway, the molecular details are uncertain. One proposed mechanism suggests SHP2 acts as an adaptor for Grb2-Sos recruitment (Fukada et al. 1996, Kim & Baumann 1999). IL-6 induced SHP2 recruitment to p-Tyr-759 of gp130 was demonstrated but relatively little of the SHP2 remained associated with gp130, suggesting that SHP2 dissociates from the receptor when phosphorylated. This seems inconsistent with a Grb2-Sos recruitment role for SHP2, though it is possible that only low levels or transient recruitment are required. IL-6 induced ERK activation was not inhibited in cells transfected with a phosphatase inactive mutant of SHP2, whereas an SHP2 mutant missing the Grb2 interaction region significantly suppressed ERK activation. This suggests phosphatase activity is not required for ERK activation while SHP-2 interaction with Grb2 is important. However, overexpression studies can generate artefactual interactions and this interpretation has been questioned (Dance et al. 2008). An alternative proposal suggests that SHP2 and the adaptor protein Gab1 couple gp130 signalling to Erk activation. In this proposal phosphorylated SHP2 dissociates from gp130 and becomes associated with membrane associated Gab1 in a complex with PI3-kinase (Takahashi-Tezuka et al. 1998, Eulenfeld & Schaper 2009). SHP2 interaction is suggested to induce a conformational change in Gab1 that permits Gab1-PI3-kinase activation and enhancement of IL-6-induced Erk pathway activation. However this is speculative, the role of SHP2 phosphatase activity is unclear. Other possible mechanisms are outlined by Dance et al. (2008), extrapolated from growth factor receptor mechanisms but with unknown relevance to IL-6/gp130.
Reaction: MAPK1 + p-S,T-MAP2K2 -> p-S,T-MEK2:ERK2
Compartment: cytosol
Activated by: IL6:Tyrosine phosphorylated hexameric IL-6 receptor:Activated JAKs:p-Y546,Y584-PTPN11 [plasma membrane]
Where:
  p-S,T-MAP2K2: with O-phospho-L-serine, O-phospho-L-threonine
  p-S,T-MEK2:ERK2 = complex of MAPK1, p-S,T-MAP2K2
  IL6:Tyrosine phosphorylated hexameric IL-6 receptor:Activated JAKs:p-Y546,Y584-PTPN11 = complex of Tyrosine phosphorylated IL6 receptor hexamer:Activated JAKs, p-Y542,Y580-PTPN11
  Tyrosine phosphorylated IL6 receptor hexamer:Activated JAKs = complex of 2 IL6:IL6RA:Tyrosine phosphorylated IL6RB:Activated JAKs
  IL6:IL6RA:Tyrosine phosphorylated IL6RB:Activated JAKs = any of IL6:IL6RA:Tyrosine phosphorylated IL6RB:Activated JAKs, IL6:sIL6R:Tyrosine phosphorylated IL6ST:Activated JAKs
  IL6:sIL6R:Tyrosine phosphorylated IL6ST:Activated JAKs = complex of IL6:IL6R-2, Tyrosine phosphorylated IL6ST:Activated JAKs
  IL6:IL6R-2 = complex of IL6, IL6R-2
  Tyrosine phosphorylated IL6ST:Activated JAKs = complex of Activated JAK1, JAK2, TYK2, p-5Y-IL6ST-1
  Activated JAK1, JAK2, TYK2 = any of p-Y1034-JAK1, p-Y1007-JAK2, p-Y1054-TYK2
  p-Y1034-JAK1: with O4'-phospho-L-tyrosine at 1034
  p-Y1007-JAK2: with O4'-phospho-L-tyrosine at 1007
  p-Y1054-TYK2: with O4'-phospho-L-tyrosine at 1054
  p-5Y-IL6ST-1: with O4'-phospho-L-tyrosine at 767, O4'-phospho-L-tyrosine at 814, O4'-phospho-L-tyrosine at 905, O4'-phospho-L-tyrosine at 915, O4'-phospho-L-tyrosine at 759
  p-Y542,Y580-PTPN11: with O4'-phospho-L-tyrosine at 542, O4'-phospho-L-tyrosine at 580
PMID: 8388392
Leads to: step 2

2. MAP2K2 phosphorylates MAPK1
MAP2K2 (MEK2) phosphorylates MAPK1 (ERK2). Phosphorylation of MAPK1 activates its kinase activity.
Reaction: 2 ATP + p-S,T-MEK2:ERK2 -> 2 ADP + p-T,Y-ERK2:p-S,T-MEK2
Compartment: cytosol
Enzyme or catalyst: p-S,T-MEK2:ERK2, protein serine/threonine kinase activity (active unit: p-S,T-MAP2K2) (EC 2.7.11.-)
Where:
  p-T,Y-ERK2:p-S,T-MEK2 = complex of p-S,T-MAP2K2, p-T185,Y187-MAPK1
  p-T185,Y187-MAPK1: with O-phospho-L-threonine at 185, O4'-phospho-L-tyrosine at 187
PMID: 8388392, 22177953, 8131746
Leads to: step 3

3. Dissociation of p-T,Y-MAPK1:p-S,T-MAP2K2
MAP2K2 (MEK2) dissociates from phosphorylated MAPK1 (ERK2), allowing activated MAPK1 (ERK2) to dimerise (Zheng and Guang 1994).
Reaction: p-T,Y-ERK2:p-S,T-MEK2 -> p-T185,Y187-MAPK1 + p-S,T-MAP2K2
Compartment: cytosol
PMID: 8131746
Leads on, in another pathway, to: p-T,Y MAPKs dimerize (in Frs2-mediated activation)

Genes (9): IL6, IL6R, IL6ST, JAK1, JAK2, MAP2K2, MAPK1, PTPN11, TYK2